npb (ZFIN:ZDB-GENE-040107-40)
Organism: Danio rerio
Type: Gene Ontology causal activity model

Annotated activities:
- npb acts causally upstream of or within G protein-coupled receptor signaling pathway [sequence similarity: PMID 12719537]